EC 1.14.15.4, steroid 11beta-monooxygenase (SABIO-RK enzyme)
Other names: steroid,reduced-adrenal-ferredoxin:oxygen oxidoreductase (11beta-hydroxylating); steroid 11beta-hydroxylase; steroid 11beta/18-hydroxylase; oxygenase, steroid 11beta -mono-
Class: Oxidoreductases > Acting on paired donors with incorporation of molecular oxygen > With a reduced iron-sulfur protein as one donor, and incorporation of one atom of oxygen

Reactions measured:
- O2 + Reduced ferredoxin + Progesterone <-> H2O + Oxidized ferredoxin + 11beta-Hydroxyprogesterone
- O2 + Reduced adrenal ferredoxin + Androst-4-ene-3,17-dione <-> H2O + Oxidized adrenal ferredoxin + 11beta-Hydroxyandrost-4-ene-3,17-dione
- O2 + Reduced adrenal ferredoxin + Steroid <-> H2O + Oxidized adrenal ferredoxin + 11beta-Hydroxysteroid
- O2 + Reduced ferredoxin + 11-Deoxycortisol <-> H2O + Oxidized ferredoxin + Cortisol
- H+ + NADPH + O2 + 17alpha-Hydroxyprogesterone <-> H2O + NADP+ + 21-Deoxycortisol
- O2 + Reduced ferredoxin + 11-Deoxycorticosterone <-> H2O + Oxidized ferredoxin + Corticosterone
- H+ + NADPH + O2 + 17alpha,21-Dihydroxypregnenolone <-> H2O + NADP+ + 11beta,17alpha,21-Trihydroxypregnenolone